# conserved hypothetical protein (PA4354)

Organism: Pseudomonas aeruginosa PAO1
Location: Unknown
General function: regulation of single-species biofilm formation on inanimate substrate, regulation of transcription, DNA-templated
Specific function: transcription regulatory region DNA binding, sequence-specific DNA binding transcription factor activity

## Gene Ontology
Function: transcription regulatory region DNA binding; sequence-specific DNA binding transcription factor activity
Process: regulation of single-species biofilm formation on inanimate substrate; regulation of transcription, DNA-templated